Organism: Homo sapiens

Complexes listed under this subunit:
1. [this subunit], STAT4 [KEGG-MEDICUS]
2. STAT2, [this subunit] [KEGG-MEDICUS]
3. STAT6, [this subunit] [KEGG-MEDICUS]

Subunit: IRF9